Relations of Homo sapiens SPATA32 in Comparative Toxicogenomics Database, through Pathway Commons

SPATA32 is affected by N(alpha)-methyl-L-tryptophan [PMID 31054353]; aflatoxin B1 [PMID 27153756]; cisplatin [PMID 27392435]; valproic acid [PMID 29154799].